MNXR198685: RXN-13565.c

Reaction: 2 nitric oxide + NADP(+) + 2 L-citrulline + 2 H2O = 2 L-hydroxyarginine + H(+) + 2 O2 + NADPH
Mass and charge balanced.

The same reaction in each source database:
- ModelSEED rxn37734 (RXN-13565.c): NADPH + 2 O2 + 2 L-hydroxyarginine = 2 H2O + NADP + H+ + 2 Citrulline + 2 NO
